Compound: 3-Oxopropane-1-sulfonate
KEGG compound C22384
Also called: 3-Sulfopropionaldehyde

Properties:
- Formula: C3H6O4S
- Exact mass: 137.9987
- Mol weight: 138.14

Reactions:
- (2S)-2,3-Dihydroxypropane-1-sulfonate <=> 3-Oxopropane-1-sulfonate + H2O (R12762, EC 4.2.1.177)
- 3-Oxopropane-1-sulfonate + NADH + H+ <=> 3-Hydroxypropane-1-sulfonate + NAD+ (R13571, EC 1.1.1.-)
- 3-Oxopropane-1-sulfonate + CoA + NAD+ <=> 3-Sulfopropionyl-CoA + NADH + H+ (R13573, EC 1.2.1.-)

Pathways:
- Sulfoquinovose metabolism (map00566)

Cross-references:
- PubChem: 497619744
